Text mining of the figure suggests these Homo sapiens genes: NLRP3, XIST, IL1B

Caption: A proposed model depicting the possible mechanism of XIST on mediating cell proliferation, viability and apoptosis via generating a negative feedback regulation of NF‐κB/NLRP3 inflammasome pathway. The recognition of Escherichia coli or Staphylococcus aureus by Toll‐like receptors (TLRS) triggered the activation of NF‐κB signalling, thus stimulating the production of inflammatory genes such as TNF‐α, pro‐IL‐1β, IL‐6 and NLRP3 inflammasome. These inflammatory genes constituted an inflammatory microenviroment to modulate cell proliferation, viability and apoptosis. In turn, NF‐κB‐dependent XIST interacted with NF‐κB signal pathway and inhibited the overexpression of downstream inflammatory genes
Paper: LncRNA XIST mediates bovine mammary epithelial cell inflammatory response via NF‐κB/NLRP3 inflammasome pathway. Mengru Ma, et al. Cell Prolif. 2019 Jan;52(1):e12525. PMC6430464, F9
Pathway figure: Proposed model depicting the possible mechanism of XIST on mediating cell proliferation, viability and apoptosis via generating a negative feedback regulation of NF‐KB/NLRP3 inflammasome pathway
